antitoxin YefM
KEGG ortholog K19159
Symbol: yefM

Functional classification
KEGG Orthology (KO) > Brite Hierarchies > Protein families: signaling and cellular processes > Prokaryotic defense system
Prokaryotic defense system > Toxin-antitoxin system (TA system) > Type II TA system > YoeB-YefM

Genes in model organisms
Escherichia coli K-12 MG1655: yefM
Mycobacterium tuberculosis H37Rv: relJ
Synechocystis sp. PCC 6803: ssr0761, ssr2754, ssr3571

Cross-references
COG: COG2161
GO: 0015643

References
Kedzierska B et al. Toxin-antitoxin regulation: bimodal interaction of YefM-YoeB with paired DNA palindromes exerts transcriptional autorepression. Nucleic Acids Res 35:325-39 (2007) doi:10.1093/nar/gkl1028
